prokineticin
Organism: Homo sapiens
Source: HGNC, functional category of intercellular communication
Parent category: receptor

Members (2):
1. PROKR1, PROKR2